Organism: Arabidopsis thaliana
Source: AraCyc PMN 17

Reactions in order:
1. H2O + adenosine => D-ribofuranose + adenine (EC 3.2.2.7)
   enzyme: adenosine nucleosidase, encoded by NSH3 (AT5G18860); located in extracellular space, cell wall (sensu Viridiplantae); evidence: PMID 21235647. Note: NSH3 is a extracellular purine nucleosidase that appears to catalyze the hydrolysis of inosine and adenosine [PMID 21235647, 14595688, 15769804]. Although its function has not been confirmed through in vitro assays, the inosine and adenosine hydrolase activities observed in the Arabidopsis thaliana apoplast are almost completely lost in plants lacking NSH3. The enzymatic activity observed in wild type apoplasts yielded a tenfold lower maximal catalytic activity with adenosine than with inosine. Nevertheless, NSH3 may be involved in the salvage of extracellular adenosine created through extracellular ATP signaling. Consistent with that hypothesis, NSH3 transcript levels rise in response to jasmonic acid and wounding, two stimuli that may be linked to extracellular purine metabolism [PMID 21235647].
   enzyme: adenosine nucleosidase, encoded by URH1 (AT2G36310); evidence: PMID 21235647, 19293370. Note: Uridine ribohydrolase, a critical enzyme for uridine degradation, has only been recently cloned from Arabidopsis An in vitro assay with the recombinant protein revealed that uridine is the preferred substrate CITS: [19293370]|.. xanthosine was also somewhat favored with a maximal catalytic activity only about 6-fold lower than for uridine [PMID 21235647]. Inosine was hydrolyzed at a much lower rate, and adenosine was even less effective as a substrate. NSH1/URH1 can also act on methyluridine [PMID 21235647]. Cytidine was not metabolized as a substrate [PMID 19293370]. Arabidopsis NSH1 over-expression mutants have an increased capability to degrade imported uridine. miRNA- repressed mutants had decreased ability to degrade uridine [PMID 19293370].
2. adenine + 5-phospho-α-D-ribose 1-pyrophosphate => AMP + pyrophosphate (EC 2.4.2.7)
   enzyme: adenine phosphoribosyltransferase, encoded by AT5G11160, AT4G22570, AT1G80050, AT4G12440
   enzyme: adenine phosphoribosyltransferase, encoded by AT1G27450; evidence: PMID 12010467. Note: The Arabidopsis genome has five adenine phosphoribosyltransferase sequences. APT1, APT2 and APT3 have been cloned, over-expressed, and their catalytic properties characterized. All three isozymes bind adenine efficiently. APT1 is 42-80 times more efficient, judged by Vmax/Km, in metabolizing adenine than that of APT2 and APT3. The three isozymes also metabolize cytokinins. The kinetic properties of the three isozymes suggest they contribute primarily in adenine salvage.

Genes (9): NSH3, URH1, APT5, APT3, APT2, APT4, APT1, NSH5, NSH4

This is the pathway adenine and adenosine salvage II

Identifier: PWY-6605
Pathway class: Adenine and Adenosine Salvage
Part of: purine nucleosides salvage II (plant)
References: PMID 21235647, 12010467, 8696367

Summary:
Supporting evidence for this pathway in Arabidopsis thaliana col: This pathway is on the list of Common Viridiplantae Pathways (CVP) generated for the COMET project, which includes pathways that are thought to be present in all or most Viridiplantae species including algae. All UPP pathways are automatically imported into databases regardless of Pathologic predictions. Summary from MetaCyc: Adenosine nucleotides can be synthesized de novo. In that route AMP (AMP) is synthesized via IMP (IMP) and adenylosuccinate, which is converted to AMP by the action of adenylosuccinate lyase (see superpathway of adenosine nucleotides de novo biosynthesis II). Note that the free base adenine or the ribonucleoside adenosine are not produced via the de novo pathway. Many organisms can also recycle adenosine nucleotides by a combination of degradation and salvage pathways. The degradation pathways are responsible for the conversion of the nucleotides to the nucleoside (adenosine) and free base form (adenine), and further degradation to compounds that can be catabolized to basic building blocks (for example, see adenosine nucleotides degradation II). The pathway described here is found in both prokaryotic and eukaryotic organisms. In it the purine nucleoside is first hydrolyzed to ribose and an adenine base by nucleoside hydrolases. The bases are then converted to the mononucleotide form AMP by adenine-guanine phosphoribosyltransferase, which utilizes 5-phospho-α-D-ribose 1-pyrophosphate. The pathway has been described in both prokaryotes [PMID 4328693, 11027694] and green plants [PMID 861230, 12010467]. Other routes from adenosine to AMP are described in adenine and adenosine salvage I and adenine and adenosine salvage VI.
